A compound

Properties:
Formula: C10H6O3
Exact mass: 174.0317
Mol weight: 174.15

Reactions:
2 this compound + Oxygen <=> 2 3,5-Dihydroxy-1,4-naphthoquinone (R04327, EC 1.17.3.4)
this compound + H2O <=> Naphthalene-1,2,4,8-tetrol (R11495, EC 1.17.3.4)

Classification:
Phytochemical compounds > Others > Naphthoquinones > alpha-Naphthoquinones

This compound is Juglone.
KEGG compound C03840
Also called: 5-Hydroxy-1,4-naphthoquinone

Cross-references:
CAS: 481-39-0
PubChem: 6579
KNApSAcK: C00000144
PDB-CCD: JUG[PDBj]
NIKKAJI: J5.777K
